Left side:
- (13S)-hydroperoxy-(9Z,11E)-octadecadienoate [13(S)-HPODE(1−)]: CHEBI:57466; formula C18H31O4, charge -1; SMILES CCCCC[C@@H](/C=C/C=C\CCCCCCCC(=O)[O-])OO
- 2 x glutathione [glutathionate(1−)]: CHEBI:57925; formula C10H16N3O6S, charge -1; SMILES [NH3+][C@@H](CCC(=O)N[C@@H](CS)C(=O)NCC(=O)[O-])C(=O)[O-]
Right side:
- (13S)-hydroxy-(9Z,11E)-octadecadienoate [13(S)-HODE(1−)]: CHEBI:90850; formula C18H31O3, charge -1; SMILES CCCCC[C@H](O)/C=C/C=C\CCCCCCCC(=O)[O-]
- glutathione disulfide [glutathione disulfide(2−)]: CHEBI:58297; formula C20H30N6O12S2, charge -2; SMILES [NH3+][C@@H](CCC(=O)N[C@@H](CSSC[C@H](NC(=O)CC[C@H]([NH3+])C(=O)[O-])C(=O)NCC(=O)[O-])C(=O)NCC(=O)[O-])C(=O)[O-]
- H2O [water]: CHEBI:15377; formula H2O, charge 0; SMILES O
Reaction SMILES (left to right): CCCCC[C@@H](/C=C/C=C\CCCCCCCC(=O)[O-])OO.[NH3+][C@@H](CCC(=O)N[C@@H](CS)C(=O)NCC(=O)[O-])C(=O)[O-].[NH3+][C@@H](CCC(=O)N[C@@H](CS)C(=O)NCC(=O)[O-])C(=O)[O-]>>CCCCC[C@H](O)/C=C/C=C\CCCCCCCC(=O)[O-].[NH3+][C@@H](CCC(=O)N[C@@H](CSSC[C@H](NC(=O)CC[C@H]([NH3+])C(=O)[O-])C(=O)NCC(=O)[O-])C(=O)NCC(=O)[O-])C(=O)[O-].[H]O[H]
Status: approved, chemically balanced.

Enzymes curated in Swiss-Prot (42 proteins, 15 organisms):
- Homo sapiens (Human): GPX1, Glutathione peroxidase 1 (P07203; physiological direction left-to-right; experimental; PMID:36608588); GSTA1, Glutathione S-transferase A1 (P08263; physiological direction left-to-right; curator inference; PMID:10395737, PMID:16624487); GSTA2, Glutathione S-transferase A2 (P09210; physiological direction left-to-right; curator inference; PMID:10395737); GPX2, Glutathione peroxidase 2 (P18283; physiological direction left-to-right; experimental; PMID:36608588); GPX4, Phospholipid hydroperoxide glutathione peroxidase GPX4 (P36969; physiological direction left-to-right; experimental; PMID:36608588)
- Sus scrofa (Pig): GPX4, Phospholipid hydroperoxide glutathione peroxidase (P36968; physiological direction left-to-right; experimental; PMID:8617728); Glutathione S-transferase alpha M14 (P51781; physiological direction left-to-right; by similarity); GPX1, Glutathione peroxidase 1 (Q8MJ14; physiological direction left-to-right; by similarity)
- Antechinus stuartii (Brown marsupial mouse): Glutathione S-transferase (P80894; physiological direction left-to-right; by similarity)
- Bos taurus (Bovine): GSTA2, Glutathione S-transferase A2 (O18879; physiological direction left-to-right; by similarity); GPX1, Glutathione peroxidase 1 (P00435; physiological direction left-to-right; by similarity); GSTA1, Glutathione S-transferase A1 (Q28035; physiological direction left-to-right; by similarity); GPX4, Phospholipid hydroperoxide glutathione peroxidase (Q9N2J2; physiological direction left-to-right; by similarity)
- Callithrix jacchus (White-tufted-ear marmoset) (Simia Jacchus): GPX2, Glutathione peroxidase 2 (Q0EF98; physiological direction left-to-right; by similarity); GPX1, Glutathione peroxidase 1 (Q0EF99; physiological direction left-to-right; by similarity); GPX4, Phospholipid hydroperoxide glutathione peroxidase (Q32QL6; physiological direction left-to-right; by similarity)
- Cavia porcellus (Guinea pig): Glutathione S-transferase A (P81706; physiological direction left-to-right; by similarity)
- Gallus gallus (Chicken): Glutathione S-transferase (Q08392; physiological direction left-to-right; by similarity)
- Hylobates lar (Lar gibbon) (White-handed gibbon): GPX4, Phospholipid hydroperoxide glutathione peroxidase (Q4AEH1; physiological direction left-to-right; by similarity); GPX2, Glutathione peroxidase 2 (Q4AEH9; physiological direction left-to-right; by similarity)
- Macaca fuscata fuscata (Japanese macaque): GPX4, Phospholipid hydroperoxide glutathione peroxidase (Q4AEH0; physiological direction left-to-right; by similarity); GPX2, Glutathione peroxidase 2 (Q4AEH8; physiological direction left-to-right; by similarity); GPX1, Glutathione peroxidase 1 (Q865R2; physiological direction left-to-right; by similarity)
- Mus musculus (Mouse): Gpx4, Phospholipid hydroperoxide glutathione peroxidase GPX4 (O70325; physiological direction left-to-right; by similarity); Gsta2, Glutathione S-transferase A2 (P10648; physiological direction left-to-right; by similarity); Gpx1, Glutathione peroxidase 1 (P11352; physiological direction left-to-right; by similarity); Gsta1, Glutathione S-transferase A1 (P13745; physiological direction left-to-right; by similarity); Gpx2, Glutathione peroxidase 2 (Q9JHC0; physiological direction left-to-right; by similarity)
- Oryctolagus cuniculus (Rabbit): GPX1, Glutathione peroxidase 1 (P11909; physiological direction left-to-right; by similarity); Glutathione S-transferase alpha I (Q08863; physiological direction left-to-right; by similarity)
- Pan troglodytes (Chimpanzee): GPX1, Glutathione peroxidase 1 (Q0EFA0; physiological direction left-to-right; by similarity)
- Pongo pygmaeus (Bornean orangutan): GPX4, Phospholipid hydroperoxide glutathione peroxidase (Q4AEH2; physiological direction left-to-right; by similarity); GPX2, Glutathione peroxidase 2 (Q4AEI0; physiological direction left-to-right; by similarity); GPX1, Glutathione peroxidase 1 (Q4AEI3; physiological direction left-to-right; by similarity)
- Rattus norvegicus (Rat): Gsta1, Glutathione S-transferase alpha-1 (P00502; physiological direction left-to-right; by similarity); Gpx1, Glutathione peroxidase 1 (P04041; physiological direction left-to-right; by similarity); Gsta2, Glutathione S-transferase alpha-2 (P04903; physiological direction left-to-right; by similarity); Gpx4, Phospholipid hydroperoxide glutathione peroxidase (P36970; physiological direction left-to-right; by similarity); Gpx2, Glutathione peroxidase 2 (P83645; physiological direction left-to-right; by similarity)
- Sapajus apella (Brown-capped capuchin) (Cebus apella): GPX4, Phospholipid hydroperoxide glutathione peroxidase (Q4AEG9; physiological direction left-to-right; by similarity); GPX2, Glutathione peroxidase 2 (Q4AEH7; physiological direction left-to-right; by similarity); GPX1, Glutathione peroxidase 1 (Q4AEI1; physiological direction left-to-right; by similarity)

Literature: PMID:8617728, PMID:16624487, PMID:36608588

These participants make up RHEA:48888: (13S)-hydroperoxy-(9Z,11E)-octadecadienoate + 2 glutathione = (13S)-hydroxy-(9Z,11E)-octadecadienoate + glutathione disulfide + H2O
Gene Ontology function: GO:0047066 phospholipid-hydroperoxide glutathione peroxidase activity
Specific form of: a hydroperoxy polyunsaturated fatty acid + 2 glutathione = a hydroxy polyunsaturated fatty acid + glutathione disulfide + H2O (RHEA:19057)
